Curated chemical-gene interactions, Comparative Toxicogenomics Database
Organism: Rattus norvegicus

The compound results in increased expression of protein:
- Gclc, Gclm, Gsr, Hmox1, Nfe2l2, Nqo1 (PMID 22746536)

The compound results in increased expression of mRNA:
- Gclc, Gclm, Hmox1, Nqo1 (PMID 22746536)

Effects on cell and tissue processes:
- the compound results in increased glutathione biosynthetic process, in Mesencephalon, Dopaminergic Neurons, Cell Line (PMID 22746536)

Compound: (2-cyano-3,12-dioxooleana-1,9-dien-28-oic acid) trifluoroethylamide (MeSH C568680)
